Diacylglycerol O-acyltransferase 2 (gene DGAT2, UniProt Q70VZ8, BMDBP00535)

Organism: Bos taurus
Type: enzyme
EC: 2.3.1.20, 2.3.1.76
General function: Involved in diacylglycerol O-acyltransferase activity
Specific function: Essential acyltransferase that catalyzes the terminal and only committed step in triacylglycerol synthesis by using diacylglycerol and fatty acyl CoA as substrates. Required for synthesis and storage of intracellular triglycerides. Probably plays a central role in cytosolic lipid accumulation. In liver, is primarily responsible for incorporating endogenously synthesized fatty acids into triglycerides. Functions also as an acyl-CoA retinol acyltransferase (ARAT) (By similarity).

Reactions
11-cis-Retinol + Acetyl-CoA => Retinyl palmitate + Coenzyme A

Pathways
Glycerolipid Metabolism (SMP0087230); Triacylglycerol biosynthesis

Associated metabolites
Nicotinic acid